# RhaR regulon

Organism: Thermotoga petrophila RKU-1
Source: RegPrecise 3
Regulator type: Transcription factor
Regulation mode: repressor
Size: 21 genes in 3 operons
Method: comparative genomics reconstruction; positions are relative to the first gene's start codon

Regulated operons:
- rtpE-Tpet_1678-aguE2-aguF2-aguG2-ramA-rtpF-rtpG-rtpK-rtpL-rtpE-bglJ-gusB-TM1061. Sites: AGTTGATATCATATTGATAA at -78 (score 5.7); TTATGATAAATTTATGATCG at -47 (score 5.3). Genes: rtpE (Tpet_1677): Predicted rhamnose oligosaccharide ABC transporter, substrate-binding component; Tpet_1678: FG-GAP repeat protein; aguE2 (Tpet_1679): homolog of alpha-1,4-digalacturonate ABC transporter, substrate-binding protein; aguF2 (Tpet_1680): homolog of alpha-1,4-digalacturonate ABC transporter, permease protein 1; aguG2 (Tpet_1681): homolog of alpha-1,4-digalacturonate ABC transporter, permease protein 2; ramA (Tpet_1682): alpha-L-rhamnosidase; rtpF (Tpet_1683): Predicted rhamnose oligosaccharide ABC transporter, permease component 1; rtpG (Tpet_1684): Predicted rhamnose oligosaccharide ABC transporter, permease component 2; rtpK (Tpet_1685): Predicted rhamnose oligosaccharide ABC transporter, ATP-binding component 2; rtpL (Tpet_1686): Predicted rhamnose oligosaccharide ABC transporter, ATP-binding component 1; rtpE (Tpet_1687): Predicted rhamnose oligosaccharide ABC transporter, substrate-binding component; bglJ (Tpet_1688): putative beta-glucosidase; gusB (Tpet_1689): putative beta-glucuronidase; TM1061 (Tpet_1690): putative unsaturated glucuronyl hydrolase.
- rhaM2-rhaA-rhaD-rhaB-rhaC. Site: TTGTGATTAATTTATGATAA at -56 (score 6.7). Genes: rhaM2 (Tpet_1674): L-rhamnose mutarotase, alternative; rhaA (Tpet_1673): Alternative L-rhamnose isomerase (EC 5.3.1.14); rhaD (Tpet_1672): Rhamnulose-1-phosphate aldolase (EC 4.1.2.19); rhaB (Tpet_1671): Rhamnulokinase (EC 2.7.1.5); rhaC (Tpet_1670): glycoside hydrolase family 2 sugar binding.
- rhaR-agu4C. Site: TTATCATAAATTAATCACAA at -29 (score 4.4). Genes: rhaR (Tpet_1675): Predicted regulator of rhamnose utilization, DeoR family; agu4C (Tpet_1676): Alpha-glucuronidase (EC 3.2.1.139).

Biological process: Rhamnose utilization; Rhamnose oligosaccharides utilization
Effector: Rhamnose
Regulator family: DeoR
Regulator locus tag: Tpet_1675
Regulog: RhaR - Thermotogales
